Organism: Acaryochloris marina (strain MBIC 11017)

Sub-pathway: sn-glycerol 3-phosphate from glycerol
Step 1 of 1: Glycerol kinase, gene glpK (AM1_1688), UniProt B0CB70, EC 2.7.1.30
  glycerol + ATP = sn-glycerol 3-phosphate + ADP + H(+) [RHEA:21644]
  Regulation: Inhibited by fructose 1,6-bisphosphate (FBP).
  Evidence for the pathway: by sequence model

Pathway: glycerol degradation via glycerol kinase pathway (polyol metabolism) in Acaryochloris marina (strain MBIC 11017).
